Target: ZBTB43
Organism: Homo sapiens
Identifier: O43298
Protein name: Zinc finger and BTB domain-containing protein 43

Regulation collected from pathway and interaction resources:
1. AR (Androgen receptor) regulates transcription of ZBTB43 [HTRIdb; PMID 20610535]
2. Binding partners, no direction known: AP1M1 [HuRI, IntAct; PMID 25416956, 32296183]; ARRB1 [HPRD, HuRI, IntAct, SPIKE; PMID 16189514, 31515488, 32296183]; BDP1 [HPRD, Lit-BM-17, SIGNOR; PMID 16542149]; ELOA2 [HPRD, SPIKE; PMID 16189514, 16713569]; LMO1 [HINT, HuRI, IntAct; PMID 33961781, 25416956, 31515488, 32296183]; LMO3 [HINT, HPRD, HuRI, SPIKE; PMID 33961781, 16189514, 16713569]; LNX1 [HPRD, HuRI, IntAct, SPIKE; PMID 16189514, 29892012, 32296183, 16713569]; MCM10 [HPRD, SPIKE; PMID 16189514]; PSMD3 [HuRI, IntAct; PMID 25416956, 31515488, 32296183]; SYT6 [HuRI, IntAct; PMID 25416956, 32296183]; TRAF2 [HPRD, SPIKE; PMID 16189514, 16713569]; ZNF417 [HPRD, HuRI, IntAct, SPIKE; PMID 16189514, 32296183]

Intercellular roles and location: intracellular